L-serine biosynthesis in Histophilus somni (strain 129Pt) (Haemophilus somnus)

Class: Amino-acid biosynthesis

Sub-pathway: L-serine from 3-phospho-D-glycerate
Step 2 of 3: Phosphoserine aminotransferase, gene serC (HS_0611), UniProt Q0I322, EC 2.6.1.52
  O-phospho-L-serine + 2-oxoglutarate = 3-phosphooxypyruvate + L-glutamate [RHEA:14329]
  4-(phosphooxy)-L-threonine + 2-oxoglutarate = (R)-3-hydroxy-2-oxo-4-phosphooxybutanoate + L-glutamate [RHEA:16573]
  Cofactors: pyridoxal 5'-phosphate
  Location: Cytoplasm
  Function: Catalyzes the reversible conversion of 3-phosphohydroxypyruvate to phosphoserine and of 3-hydroxy-2-oxo-4-phosphonooxybutanoate to phosphohydroxythreonine.
  Evidence for the pathway: by sequence model
